# geissoschizine:NADP+ 4,21-oxidoreductase
KEGG reaction R03860

Equation
(19E)-Geissoschizine + NADP+ <=> 4,21-Dehydrogeissoschizine + NADPH

Compounds
- NADPH (C00005, C21H30N7O17P3)
- NADP+ (C00006, C21H29N7O17P3)
- (19E)-Geissoschizine (C02151, C21H24N2O3)
- 4,21-Dehydrogeissoschizine (C03677, C21H23N2O3)

Substrate-product pairs
- NADPH / NADP+ (RC00001)
- (19E)-Geissoschizine / 4,21-Dehydrogeissoschizine (RC01598)

Pathways
- Indole alkaloid biosynthesis (map00901)
- Metabolic pathways (map01100)
- Biosynthesis of secondary metabolites (map01110)

Modules
- Geissoschizine biosynthesis, tryptophan => geissoschizine (M00981)

Enzymes
- geissoschizine dehydrogenase (EC 1.3.1.36)

Orthologs
- geissoschizine synthase (GS, K23493)

Cross-references
- RHEA: 11379
